Pathway: coenzyme A biosynthesis
Organism: Sodalis glossinidius (strain morsitans)

Class: Cofactor biosynthesis

Sub-pathway: CoA from (R)-pantothenate
Step 1 of 5: Pantothenate kinase, gene coaA (SG0126), UniProt Q2NWS4, EC 2.7.1.33
  (R)-pantothenate + ATP = (R)-4'-phosphopantothenate + ADP + H(+) [RHEA:16373]
  Location: Cytoplasm
  Evidence for the pathway: by sequence model
Step 4 of 5: Phosphopantetheine adenylyltransferase, gene coaD (SG2205), UniProt Q2NQU5, EC 2.7.7.3
  (R)-4'-phosphopantetheine + ATP + H(+) = 3'-dephospho-CoA + diphosphate [RHEA:19801]
  Cofactors: Mg(2+)
  Location: Cytoplasm
  Function: Reversibly transfers an adenylyl group from ATP to 4'-phosphopantetheine, yielding dephospho-CoA (dPCoA) and pyrophosphate.
  Evidence for the pathway: by sequence model
Step 5 of 5: Dephospho-CoA kinase, gene coaE (SG0461), UniProt Q2NVT9, EC 2.7.1.24
  3'-dephospho-CoA + ATP = ADP + CoA + H(+) [RHEA:18245]
  Location: Cytoplasm
  Function: Catalyzes the phosphorylation of the 3'-hydroxyl group of dephosphocoenzyme A to form coenzyme A.
  Evidence for the pathway: by sequence model
